Reaction: H2O + alpha-Ketovaline + Acceptor <-> H+ + CO2 + Isobutanoate + Reduced acceptor (SABIO-RK)

Homo sapiens: 3-methyl-2-oxobutanoate dehydrogenase (2-methylpropanoyl-transferring) (EC 1.2.4.4), BCKDHB (P21953). Source: Molecular mechanism for regulation of the human mitochondrial branched-chain alpha-ketoacid dehydrogenase complex by phosphorylation (PMID 15576032).
  alpha-Ketovaline + Acceptor + H2O => H+ + Isobutanoate + Reduced acceptor + CO2; cofactor Thiamine diphosphate; rate law Michaelis-Menten; pH 7.5, 30 °C; kcat/Km(alpha-Ketovaline) 4000 M^-1 s^-1, concentration(Acceptor) 0.0001 M, Kd(Thiamine diphosphate) 1.6e-06 ± 1e-07 M, kcat 0.2 ± 0.005 s^-1, Km(alpha-Ketovaline) 5e-05 ± 3e-06 M, concentration(Thiamine diphosphate) 0.0002 M
  H2O + alpha-Ketovaline + Acceptor => Isobutanoate + Reduced acceptor + H+ + CO2; cofactor Thiamine diphosphate
  Acceptor + alpha-Ketovaline + H2O => H+ + CO2 + Reduced acceptor + Isobutanoate; cofactor Thiamine diphosphate
  alpha-Ketovaline + Acceptor + H2O => CO2 + Reduced acceptor + H+ + Isobutanoate; cofactor Thiamine diphosphate
  alpha-Ketovaline + Acceptor + H2O => H+ + CO2 + Reduced acceptor + Isobutanoate; cofactor Thiamine diphosphate
  H2O + alpha-Ketovaline + Acceptor => Reduced acceptor + H+ + CO2 + Isobutanoate; cofactor Thiamine diphosphate
  Acceptor + H2O + alpha-Ketovaline => H+ + CO2 + Isobutanoate + Reduced acceptor; cofactor Thiamine diphosphate